Organism: Homo sapiens

Regulation collected from pathway and interaction resources:
1. MAPK1 (Mitogen-activated protein kinase 1) activates [this gene product] [HPRD, HPRD-phos, PhosphoPoint, PhosphoSite, RLIMS-P, SIGNOR, dbPTM, iPTMnet; PMID 11416124, 23660596, 29339498]
2. MAPK14 (Mitogen-activated protein kinase 14) acts on [this gene product] [HPRD, HPRD-phos, PhosphoPoint, PhosphoSite, iPTMnet; PMID 11416124, 19407223]
3. GSK3A (Glycogen synthase kinase-3 alpha) activates (majority of sources) or inhibits [this gene product] [PhosphoSite, SIGNOR, iPTMnet; PMID 18042454]
4. GSK3B (Glycogen synthase kinase-3 beta) activates (majority of sources) or inhibits [this gene product] [PhosphoSite, SIGNOR, iPTMnet; PMID 18042454]
5. Signalling regulators without a cited paper, each acts on [this gene product]: MAP3K1 [HPRD, PhosphoSite, iPTMnet]; MAPK13 [iPTMnet]
6. PDX1 (Pancreas/duodenum homeobox protein 1) induces transcription of [this gene product] [ExTRI, GEREDB, KEGG; PMID 15664999, 16461554, 17259388, 17510498, 21081123, 9604866]
7. NEUROD1 (Neurogenic differentiation factor 1) induces transcription of [this gene product] [ExTRI, Pavlidis2021; PMID 17259388, 17510498, 20584984]
8. AR (Androgen receptor) regulates transcription of [this gene product] [HTRIdb; PMID 20610535]
9. ATF6 (Cyclic AMP-dependent transcription factor ATF-6 alpha) represses transcription of [this gene product] [GEREDB, TRRUST, DoRothEA confidence D; PMID 18450959]
10. FOXO1 (Forkhead box protein O1) induces transcription of [this gene product] [ExTRI, NTNU.Curated; PMID 17510498]
11. GLIS3 (Zinc finger protein GLIS3) induces transcription of [this gene product] [ExTRI, GEREDB, NTNU.Curated; PMID 19264802]
12. HNF1A (Hepatocyte nuclear factor 1-alpha) induces transcription of [this gene product] [ExTRI, NTNU.Curated; PMID 21193557]
13. NKX6-1 (Homeobox protein Nkx-6.1) induces transcription of [this gene product] [Pavlidis2021; PMID 20584984]
14. PAX6 (Paired box protein Pax-6) induces transcription of [this gene product] [Pavlidis2021; PMID 20584984]
15. PPARD (Peroxisome proliferator-activated receptor delta) induces transcription of [this gene product] [ExTRI, NTNU.Curated; PMID 22466807]
16. Phosphorylation at Ser14 by MAPK1 [HPRD, KEA, PhosphoSite, RLIMS-P, SIGNOR, dbPTM; PMID 11416124]; MAPK14 [HPRD, KEA, PhosphoSite; PMID 11416124]; MAP3K1 [HPRD, PhosphoSite]
17. Phosphorylation at Ser49 by GSK3A [PhosphoSite, SIGNOR; PMID 18042454]; GSK3B [PhosphoSite, SIGNOR; PMID 18042454]
18. Phosphorylation at Thr53 by GSK3A [PhosphoSite, SIGNOR; PMID 18042454]; GSK3B [PhosphoSite, SIGNOR; PMID 18042454]
19. Phosphorylation at Thr57 by GSK3A [PhosphoSite, SIGNOR; PMID 18042454]; GSK3B [PhosphoSite, SIGNOR; PMID 18042454]; MAPK14 [PhosphoSite]
20. Phosphorylation at Ser61 by GSK3A [PhosphoSite, SIGNOR; PMID 18042454]; GSK3B [PhosphoSite, SIGNOR; PMID 18042454]
21. Phosphorylation at Ser65 by MAPK1 [HPRD, KEA, PhosphoSite, SIGNOR, dbPTM; PMID 11416124]; MAP3K1 [HPRD, PhosphoSite]
22. Phosphorylation at Thr134 by MAPK14 [PhosphoSite]
23. Binding partners, no direction known: PDX1 [HINT, HPRD; PMID 15664999, 15665000]

Intercellular roles and location: intracellular

Target: MAFA
Identifier: Q8NHW3
Protein name: Transcription factor MafA